Gene cluster studied by experiment.
Organism: Thermus brockianus
Genome: AF135398.1, 1-10050
Loci: bdtEFG-bgaT-agaT-galT-glpK-glpD
Evidence: enzyme activity assay, Southern Blot
PMID: 10741834

Genes in order:

bdtE, 1-906 (+): signal transduction protein, SBP_bac_1
bdtF, 955-1797 (+): transporter, TC 3.A.1.1.4
bdtG, 1794-2624 (+): transporter, TC 3.A.1.1.34
bgaT, 2629-4566 (+): CAZyme, GH42
agaT, 4570-6000 (+): CAZyme, GH36
galT, 5984-7030 (+): galactose-1-phosphate uridylyltransferase homolog
glpK, 7027-8514 (+): glycerol kinase homolog
glpD, 8515-10050 (+): glycerol dehydrogenase homolog

This is melibiose degradation locus of Thermus brockianus (PUL0038).